Regulated operon: yvgO
Organism: Bacillus subtilis 168
Source: DBTBS 4.1

Genes
Genes Synonyms Direction Genome position Function COG ID
yvgO
+ 3427802..3428287

 

Operon evidence: Genome analysis; upstream and downstream genes are on the opposite strand
Reference:

Promoters

Binding factor Regulation Location Absolute position Binding seq.(cis-element) Experimental evidence
SigB Promoter ND ND ND Pragai Z, et al. (2002): RG

Terminator

Terminator sequence Absolute position Position from stop codon Free energy [kcal/mol] Downstream of
AAAAAGCTGGCGCTCTAACGCCAGCTTTTTTTCTGCATTT
     >>>>>>>      <<<<<<<
3428298..3428317
11..30
-14.3
yvgO
